Relations of Homo sapiens ALLC in HumanCyc, through Pathway Commons
These relations were computed from reaction records, so a cited paper may support only one of the underlying steps.

ALLC controls consumption of allantoate.
ALLC controls production of (-)-ureidoglycolate; urea.